Compound: Dehydrocostus lactone
KEGG compound C09387

[Properties]
Formula: C15H18O2
Exact mass: 230.1307
Mol weight: 230.30

[Classification]
Phytochemical compounds > Terpenoids > Sesquiterpenoids (C15) > Guaianolide

[Cross-references]
CAS: 477-43-0
PubChem: 11578
KNApSAcK: C00003245
NIKKAJI: J12.433H
